Increase in reactive oxygen species (ROS) leading to human amyotrophic lateral sclerosis (ALS)
Adverse outcome pathway 636, AOP-Wiki. Short name: Increase in ROS leading to human ALS

Abstract:
Amyotrophic lateral sclerosis (ALS) is a fatal neurodegenerative disease characterized by the impairment of motor neurons in the brain and spinal cord, leading to skeletal muscle atrophy and eventual death due to respiratory muscle paralysis. Currently, fundamental curative treatments remain unestablished. The objective of this study is to develop an Adverse Outcome Pathway (AOP) for ALS to elucidate its underlying pathological mechanisms. By analyzing molecular networks using RNA-seq data and synthesizing existing literature, we have proposed a draft AOP. This pathway delineates the progression from an initial rise in reactive oxygen species (ROS) and oxidative stress to neurodegeneration and motor neuron death, mediated by key events such as TDP-43 aggregation, mitochondrial dysfunction, neuroinflammation, and axonal transport failure. In developing a quantitative AOP (qAOP), it is essential to assess the quantifiability of each Key Event (KE) and Key Event Relationship (KER) to accurately model the network's functional relationships. Current AOP636 starts with MIE1115, an increase in ROS, links to KE177, an increase in mitochondrial dysfunction, KE188, neuroinflammation, and KE386, a decrease in neuronal network function, and leads to AO2416 human ALS. We need to develop a new KE2416 on ALS and KERs with a quantitative understanding.

Events in order:
1. Molecular initiating event: Increase, Reactive oxygen species [cellular level]
2. Key event: Increase, Oxidative Stress [molecular level]
3. Key event: Increase, TDP-43 aggregation [cellular level]
4. Key event: Increase, Mitochondrial dysfunction [cellular level]
5. Key event: Neuroinflammation [tissue level]
6. Key event: Decrease of neuronal network function [organ level]
7. Adverse outcome: human amyotrophic lateral sclerosis (ALS) [individual level]

Causal links:
- Increase, Reactive oxygen species -> Increase, Oxidative Stress (adjacent, evidence high)
- Increase, Reactive oxygen species -> Increase, Mitochondrial dysfunction (adjacent, evidence high)
- Increase, Oxidative Stress -> Increase, TDP-43 aggregation (adjacent, evidence moderate)
- Increase, TDP-43 aggregation -> Increase, Mitochondrial dysfunction (adjacent, evidence moderate)
- Increase, Mitochondrial dysfunction -> Neuroinflammation (adjacent, evidence high)
- Neuroinflammation -> Decrease of neuronal network function (adjacent, evidence high)
- Decrease of neuronal network function -> human amyotrophic lateral sclerosis (ALS) (adjacent, evidence high)

Prototypical stressors: Reactive oxygen species

Taxa (evidence): Homo sapiens (high)
Life stages: Adult (high)
Sex: Male (high), Female (high)

Regulatory relevance (human amyotrophic lateral sclerosis (ALS)):
The development of ALS represents an apical neurotoxicological endpoint of paramount regulatory significance, falling directly under international safety assessment and human health protection frameworks:
- Neurotoxicity Hazard Identification and Characterization:
-
- Severe, irreversible neurodegeneration and motor system failure correspond directly to regulatory definitions of cumulative neurotoxicity and delayed neurotoxicity under chemical and pharmaceutical testing frameworks (e.g., OECD Test Guidelines for Neurotoxicity, US EPA Health Effects Test Guidelines, and ICH S7A/S7B safety pharmacology guidelines).
- Support for Integrated Approaches to Testing and Assessment (IATA):
-
- Defining the AO and upstream Key Events facilitates the transition toward New Approach Methodologies (NAMs)—such as human iPSC-derived motor neuron-glial coculture assays, microfluidic neuromuscular junction models, and microelectrode array (MEA) electrophysiology. This enables mechanistic chemical screening and hazard ranking without sole reliance on long-term animal studies.
- Identification of Chemical and Environmental Risk Factors:
-
- Regulatory agencies evaluate environmental contaminants, occupational neurotoxicants (e.g., heavy metals, organophosphates, solvents), and xenobiotics for their potential to trigger or accelerate motor neuron death via proteostasis failure, oxidative stress, and mitochondrial impairment, informing occupational exposure limits and environmental safety thresholds.
- Pharmaceutical and Biotherapeutic Safety:
-
- In drug discovery and preclinical safety evaluations, monitoring intermediate biomarkers aligned with this AO (e.g., elevated biofluid neurofilament light chain [NfL], cryptic exon inclusion) enables early de-risking of therapeutics that could inadvertently induce off-target axonal degeneration or disrupt RNA-binding protein homeostasis.

Known modulating factors:
Modulating Factor (MF) | Influence or Outcome | KER(s) involved
| |